A KEGG ortholog group

## Functional classification
- KEGG Orthology (KO) > Brite Hierarchies > Protein families: signaling and cellular processes > Transporters
- Transporters > Other transporters > Pores ion channels

This ortholog is voltage-dependent calcium channel.
KEGG ortholog K21864
Symbol: CCH1

## Genes in model organisms
- Saccharomyces cerevisiae (budding yeast): CCH1
- Schizosaccharomyces pombe (fission yeast): cch1

## Cross-references
- GO: 0005245 0005262
- TC: 1.A.1.11.10 1.A.1.11.23

## References
- Locke EG et al. A homolog of voltage-gated Ca(2+) channels stimulated by depletion of secretory Ca(2+) in yeast. Mol Cell Biol 20:6686-94 (2000) doi:10.1128/MCB.20.18.6686-6694.2000
